MNXR151682: D-2,3-Diketo 4-deoxy-epi-inositol dehydratase

Reaction: 2-Deoxy-5-keto-D-gluconic acid (MNXM1102165) = D-2,3-Diketo 4-deoxy-epi-inositol (MNXM726869) + H2O (WATER)
Not balanced or not checked.
Compounds:
- 2-Deoxy-5-keto-D-gluconic acid (MNXM1102165; biggM:d5kg)
- D-2,3-Diketo 4-deoxy-epi-inositol (MNXM726869; biggM:dkdi)
- H2O (WATER; mnx:WATER), H2O, charge 0, SMILES [H]O[H]
EC numbers: 3.7.1

The same reaction in each source database:
- BiGG DKDID (D-2,3-Diketo 4-deoxy-epi-inositol dehydratase): H+ + 2-Deoxy-5-keto-D-gluconic acid = H2O H2O + D-2,3-Diketo 4-deoxy-epi-inositol
